SPRYs (Sprouty homologs antagonists of FGF signaling)
Signalling relations curated in SPIKE. Organism: Homo sapiens.
The Sprouty (Spry) family of proteins is a highly conserved group of negative feedback loop modulators of growth factor-mediated mitogen-activated protein kinase (MAPK) activation originally described in Drosophila. There are four mammalian orthologs (Spry1-4) whose modulation of RTK-induced signaling pathways is growth factor- and cell context-dependent.

- Family with members: SPRY3, SPRY1, SPRY2, SPRY4